# TreR regulon

Organism: Vibrio harveyi ATCC BAA-1116
Source: RegPrecise 3
Regulator type: Transcription factor
Regulation mode: repressor
Size: 2 genes in 1 operons
Method: comparative genomics reconstruction; positions are relative to the first gene's start codon

Regulated operons:
- treB-treC. Sites: TAATGGGACTGTTCCCATTT at -126 (score 6.7); AAATGGGAATGTTCCCAAAA at -70 (score 6). Genes: treB (VIBHAR_01205): PTS system, trehalose-specific IIB component (EC 2.7.1.69) / PTS system, trehalose-specific IIC component (EC 2.7.1.69); treC (VIBHAR_01206): Trehalose-6-phosphate hydrolase (EC 3.2.1.93).

Biological process: Trehalose utilization
Effector: Trehalose-6-phosphate
Regulator family: LacI
Regulator locus tag: VIBHAR_01204
Regulog: TreR - Vibrionales
